Curated chemical-gene interactions, Comparative Toxicogenomics Database (part 2 of 2)
Organism: Mus musculus

- 2-(2-amino-3-methoxyphenyl)-4H-1-benzopyran-4-one inhibits the reaction [the compound results in increased expression of TNFSF11 mRNA] (PMID 17306214)
- bisindolylmaleimide I inhibits the reaction [the compound results in increased expression of TNFSF11 mRNA] (PMID 17306214)
- Prazosin inhibits the reaction [the compound results in increased expression of TNFSF11 mRNA] (PMID 17306214)
- TRPV1 protein affects the susceptibility to [the compound co-treated with calcitonin gene-related peptide (8-37)] (PMID 17082722)
- TRPV1 protein affects the susceptibility to [the compound co-treated with capsazepine] (PMID 17082722)
- VIP protein affects the susceptibility to the compound (PMID 11728430)
- ZFPM2 protein results in decreased susceptibility to the compound (PMID 15220332)

Effects on cell and tissue processes:
- Bee Venoms promotes the reaction [the compound results in increased artery smooth muscle contraction], in Aorta (PMID 40498569)
- Melitten promotes the reaction [the compound results in increased artery smooth muscle contraction], in Aorta (PMID 40498569)
- NG-Nitroarginine Methyl Ester inhibits the reaction [Bee Venoms promotes the reaction [the compound results in increased artery smooth muscle contraction]], in Aorta (PMID 40498569)
- the compound results in increased artery smooth muscle contraction, in Aorta (PMID 40498569)
- Acetylcholine inhibits the reaction [Potassium inhibits the reaction [the compound results in increased positive regulation of artery smooth muscle contraction]], in Mesenteric Artery, Superior (PMID 34271065)
- Acrolein inhibits the reaction [the compound results in increased positive regulation of artery smooth muscle contraction], in Aorta (PMID 34271065)
- Acrolein inhibits the reaction [the compound results in increased positive regulation of artery smooth muscle contraction], in Mesenteric Artery, Superior (PMID 34271065)
- Dietary Fats inhibits the reaction [the compound results in increased positive regulation of artery smooth muscle contraction], in Aorta (PMID 27128347)
- Particulate Matter affects the reaction [the compound results in increased positive regulation of artery smooth muscle contraction], in Aorta (PMID 27128347)
- the compound results in increased positive regulation of artery smooth muscle contraction, in Aorta (PMID 27128347, 34271065)
- the compound results in increased positive regulation of artery smooth muscle contraction, in Mesenteric Artery, Superior (PMID 34271065)
- NCF1 gene mutant form inhibits the reaction [the compound results in increased positive regulation of DNA biosynthetic process], in Aorta, Thoracic, Muscle, Smooth, Vascular, Cells, Cultured (PMID 14656924)
- NCF1 gene mutant form inhibits the reaction [the compound results in increased positive regulation of reactive oxygen species biosynthetic process], in Aorta, Thoracic, Muscle, Smooth, Vascular, Cells, Cultured (PMID 14656924)
- the compound results in increased positive regulation of smooth muscle contraction, in Penis (PMID 21319174)
- NCF1 gene mutant form inhibits the reaction [the compound results in increased positive regulation of translation], in Aorta, Thoracic, Muscle, Smooth, Vascular, Cells, Cultured (PMID 14656924)
- the compound results in increased positive regulation of vascular associated smooth muscle contraction, in Aorta (PMID 25201890)
- 2-butenal promotes the reaction [Acetylcholine inhibits the reaction [the compound results in increased positive regulation of vasoconstriction]], in Aorta, Thoracic (PMID 32634517)
- Acetylcholine inhibits the reaction [the compound results in increased positive regulation of vasoconstriction], in Kidney Glomerulus, Arterioles (PMID 21832210)
- Acetylcholine inhibits the reaction [the compound results in increased positive regulation of vasoconstriction], in Aorta (PMID 27568862, 28569748)
- Acetylcholine inhibits the reaction [the compound results in increased positive regulation of vasoconstriction], in Aorta, Thoracic (PMID 27107694, 32634517)
- coagulin-L inhibits the reaction [Lipopolysaccharides inhibits the reaction [Acetylcholine inhibits the reaction [the compound results in increased positive regulation of vasoconstriction]]], in Aorta (PMID 27568862)
- Dexamethasone inhibits the reaction [Lipopolysaccharides inhibits the reaction [Acetylcholine inhibits the reaction [the compound results in increased positive regulation of vasoconstriction]]], in Aorta (PMID 27568862)
- Dietary Fats inhibits the reaction [Acetylcholine inhibits the reaction [the compound results in increased positive regulation of vasoconstriction]], in Aorta, Thoracic (PMID 27107694)
- EPHX2 gene mutant form inhibits the reaction [Streptozocin inhibits the reaction [Acetylcholine inhibits the reaction [the compound results in increased positive regulation of vasoconstriction]]], in Kidney Glomerulus, Arterioles (PMID 21832210)
- geraniol inhibits the reaction [Dietary Fats inhibits the reaction [Acetylcholine inhibits the reaction [the compound results in increased positive regulation of vasoconstriction]]], in Aorta, Thoracic (PMID 27107694)
- [Indomethacin co-treated with Nitric Oxide deficiency] inhibits the reaction [Acetylcholine inhibits the reaction [the compound results in increased positive regulation of vasoconstriction]], in Kidney Glomerulus, Arterioles (PMID 21832210)
- [Indomethacin co-treated with Nitric Oxide deficiency] promotes the reaction [Streptozocin inhibits the reaction [Acetylcholine inhibits the reaction [the compound results in increased positive regulation of vasoconstriction]]], in Kidney Glomerulus, Arterioles (PMID 21832210)
- Lipopolysaccharides inhibits the reaction [Acetylcholine inhibits the reaction [the compound results in increased positive regulation of vasoconstriction]], in Aorta (PMID 27568862)
- Methacholine Chloride inhibits the reaction [the compound results in increased positive regulation of vasoconstriction], in Uterine Artery (PMID 22421449)
- NG-Nitroarginine Methyl Ester inhibits the reaction [Acetylcholine inhibits the reaction [the compound results in increased positive regulation of vasoconstriction]], in Aorta, Thoracic (PMID 32634517)
- NG-Nitroarginine Methyl Ester promotes the reaction [the compound results in increased positive regulation of vasoconstriction], in Aorta, Thoracic (PMID 32634517)
- Nitroprusside inhibits the reaction [the compound results in increased positive regulation of vasoconstriction], in Aorta, Thoracic (PMID 27107694, 32634517)
- Nitroprusside inhibits the reaction [the compound results in increased positive regulation of vasoconstriction], in Uterine Artery (PMID 22421449)
- NOS3 gene mutant form inhibits the reaction [Methacholine Chloride inhibits the reaction [the compound results in increased positive regulation of vasoconstriction]], in Uterine Artery (PMID 22421449)
- N-(oxo-5,6-dihydrophenanthridin-2-yl)-N,N-dimethylacetamide hydrochloride inhibits the reaction [NOS3 gene mutant form inhibits the reaction [Methacholine Chloride inhibits the reaction [the compound results in increased positive regulation of vasoconstriction]]], in Uterine Artery (PMID 22421449)
- the compound results in increased positive regulation of vasoconstriction, in Aorta (PMID 23152114, 25425331, 27568862)
- the compound results in increased positive regulation of vasoconstriction, in Kidney Glomerulus, Arterioles (PMID 21832210)
- the compound results in increased positive regulation of vasoconstriction, in Aorta, Thoracic (PMID 27107694, 32634517)
- the compound results in increased positive regulation of vasoconstriction, in Uterine Artery (PMID 22421449)
- SENP1 gene mutant form inhibits the reaction [the compound results in increased positive regulation of vasoconstriction], in Aorta (PMID 28569748)
- SENP1 gene mutant form promotes the reaction [Acetylcholine inhibits the reaction [the compound results in increased positive regulation of vasoconstriction]], in Aorta (PMID 28569748)
- Streptozocin inhibits the reaction [Acetylcholine inhibits the reaction [the compound results in increased positive regulation of vasoconstriction]], in Kidney Glomerulus, Arterioles (PMID 21832210)
- TRPA1 gene mutant form inhibits the reaction [2-butenal promotes the reaction [Acetylcholine inhibits the reaction [the compound results in increased positive regulation of vasoconstriction]]], in Aorta, Thoracic (PMID 32634517)
- the compound results in increased regulation of organ growth, in Heart (PMID 11940550)
- [2-butenal inhibits the reaction [the compound results in increased vasoconstriction]] which affects regulation of vasoconstriction, in Mesenteric Artery, Superior (PMID 32320793)
- 1,3-dimethoxy-5-methyl-2-(3-methyl-6-(1-methylethenyl)-2-cyclohexen-1-yl)benzene inhibits the reaction [4-(3-3,4-p-menthadien-(1,8)-yl)olivetol inhibits the reaction [the compound results in increased vasoconstriction]], in Mesenteric Arteries (PMID 17704827)
- 1H-(1,2,4)oxadiazolo(4,3-a)quinoxalin-1-one inhibits the reaction [2-butenal inhibits the reaction [the compound results in increased vasoconstriction]], in Mesenteric Artery, Superior (PMID 32320793)
- 2-butenal inhibits the reaction [the compound results in increased vasoconstriction], in Mesenteric Artery, Superior (PMID 32320793)
- 2-butenal inhibits the reaction [the compound results in increased vasoconstriction], in Aorta (PMID 32320793)
- 4-(3-3,4-p-menthadien-(1,8)-yl)olivetol inhibits the reaction [the compound results in increased vasoconstriction], in Mesenteric Arteries (PMID 17704827)
- A 967079 inhibits the reaction [2-butenal inhibits the reaction [the compound results in increased vasoconstriction]], in Mesenteric Artery, Superior (PMID 32320793)
- A 967079 inhibits the reaction [allyl isothiocyanate inhibits the reaction [the compound results in increased vasoconstriction]], in Mesenteric Artery, Superior (PMID 32320793)
- Acetylcholine inhibits the reaction [the compound results in increased vasoconstriction], in Aorta (PMID 39793866)
- Acetylcholine inhibits the reaction [the compound results in increased vasoconstriction], in Aorta, Thoracic (PMID 34327871)
- Acetylcholine inhibits the reaction [the compound results in increased vasoconstriction], in Aorta, Endothelial Cells (PMID 29059224)
- Acetylcholine inhibits the reaction [the compound results in increased vasoconstriction], in Mesenteric Arteries (PMID 36310694)
- Acetylcholine inhibits the reaction [the compound results in increased vasoconstriction], in Mesenteric Artery, Superior (PMID 32320793)
- ADRA1D protein affects the reaction [the compound results in increased vasoconstriction], in Aorta (PMID 12649302)
- [Air Pollutants results in increased abundance of Particulate Matter] affects the reaction [the compound results in increased vasoconstriction], in Aorta, Thoracic (PMID 34327871)
- [Air Pollutants results in increased abundance of Particulate Matter] inhibits the reaction [the compound results in increased vasoconstriction], in Mesenteric Artery, Superior (PMID 35247710)
- allyl isothiocyanate inhibits the reaction [the compound results in increased vasoconstriction], in Mesenteric Artery, Superior (PMID 32320793)
- bisphenol S inhibits the reaction [the compound results in increased vasoconstriction], in Mesenteric Arteries (PMID 36310694)
- bisphenol S promotes the reaction [Acetylcholine inhibits the reaction [the compound results in increased vasoconstriction]], in Mesenteric Arteries (PMID 36310694)
- GJA1 protein affects the reaction [Nicotine promotes the reaction [the compound results in increased vasoconstriction]], in Lung, Arteries (PMID 36720419)
- IKBKB protein affects the reaction [Particulate Matter promotes the reaction [the compound results in increased vasoconstriction]], in Aorta (PMID 29410383)
- LEP protein mutant form promotes the reaction [the compound results in increased vasoconstriction], in Aorta, Thoracic (PMID 34327871)
- NG-Nitroarginine Methyl Ester inhibits the reaction [2-butenal inhibits the reaction [the compound results in increased vasoconstriction]], in Mesenteric Artery, Superior (PMID 32320793)
- NG-Nitroarginine Methyl Ester inhibits the reaction [Acetylcholine inhibits the reaction [the compound results in increased vasoconstriction]], in Mesenteric Arteries (PMID 36310694)
- NG-Nitroarginine Methyl Ester inhibits the reaction [bisphenol S promotes the reaction [Acetylcholine inhibits the reaction [the compound results in increased vasoconstriction]]], in Mesenteric Arteries (PMID 36310694)
- Nicotine affects the reaction [the compound results in increased vasoconstriction], in Mesenteric Artery, Superior (PMID 32320793)
- Nicotine inhibits the reaction [2-butenal inhibits the reaction [the compound results in increased vasoconstriction]], in Mesenteric Artery, Superior (PMID 32320793)
- Nicotine promotes the reaction [the compound results in increased vasoconstriction], in Lung, Arteries (PMID 36720419)
- Nitroprusside inhibits the reaction [Acetylcholine inhibits the reaction [the compound results in increased vasoconstriction]], in Aorta, Endothelial Cells (PMID 29059224)
- Nitroprusside inhibits the reaction [the compound results in increased vasoconstriction], in Aorta, Thoracic (PMID 34327871)
- O-1602 compound inhibits the reaction [the compound results in increased vasoconstriction], in Mesenteric Arteries (PMID 17704827)
- Particulate Matter promotes the reaction [the compound results in increased vasoconstriction], in Aorta (PMID 29410383)
- the compound results in increased vasoconstriction, in Aorta (PMID 12649302, 24330719, 29410383)
- the compound results in increased vasoconstriction, in Mesenteric Artery, Superior (PMID 32320793, 35247710)
- the compound results in increased vasoconstriction, in Aorta, Thoracic (PMID 34327871)
- the compound results in increased vasoconstriction, in Mesenteric Arteries (PMID 16148609, 17704827, 36310694)
- the compound results in increased vasoconstriction, in Kidney, Mesenteric Arteries (PMID 24838176)
- the compound results in increased vasoconstriction, in Aorta, Endothelial Cells (PMID 29059224)
- the compound results in increased vasoconstriction, in Lung, Arteries (PMID 36720419)
- Streptozocin inhibits the reaction [Acetylcholine inhibits the reaction [the compound results in increased vasoconstriction]], in Aorta, Endothelial Cells (PMID 29059224)
- Streptozocin promotes the reaction [the compound results in increased vasoconstriction], in Aorta, Endothelial Cells (PMID 29059224)
- TLR3 protein affects the reaction [[Air Pollutants results in increased abundance of Particulate Matter] inhibits the reaction [the compound results in increased vasoconstriction]], in Mesenteric Artery, Superior (PMID 35247710)
- TRPA1 protein affects the reaction [A 967079 inhibits the reaction [2-butenal inhibits the reaction [the compound results in increased vasoconstriction]]], in Mesenteric Artery, Superior (PMID 32320793)
- TRPA1 protein affects the reaction [allyl isothiocyanate inhibits the reaction [the compound results in increased vasoconstriction]], in Mesenteric Artery, Superior (PMID 32320793)

Compound: Phenylephrine (MeSH D010656)
